Potentilla paradoxa Nutt. Ethanol Extract Exhibits Anti-Inflammatory Effects by Suppression of the Src/NFKB Signaling Pathway
Potentilla paradoxa Nutt. Ethanol Extract Exhibits Anti-Inflammatory Effects by Suppression of the Src/NF-κB Signaling Pathway. Ji Won Kim, et al. Plants (Basel). 2022 Jul;11(13):1750. PMC9269291, F5

Schemes for mechanisms in which Pp-EE has anti-inflammatory efficacy targeting Src.

Candidate Homo sapiens genes, from OCR of the figure and alias matching: MYD88, SRC, TLR4
